UMP biosynthesis via de novo pathway in Sphingopyxis alaskensis (strain DSM 13593 / LMG 18877 / RB2256) (Sphingomonas alaskensis)

Class: Pyrimidine metabolism

Sub-pathway: (S)-dihydroorotate from bicarbonate
Step 2 of 3: Aspartate carbamoyltransferase catalytic subunit, gene pyrB (Sala_0924), UniProt Q1GUN0, EC 2.1.3.2
  carbamoyl phosphate + L-aspartate = N-carbamoyl-L-aspartate + phosphate + H(+) [RHEA:20013]
  Evidence for the pathway: by sequence model
Step 3 of 3: Dihydroorotase, gene pyrC (Sala_1427), UniProt Q1GT81, EC 3.5.2.3
  (S)-dihydroorotate + H2O = N-carbamoyl-L-aspartate + H(+) [RHEA:24296]
  Cofactors: Zn(2+)
  Function: Catalyzes the reversible cyclization of carbamoyl aspartate to dihydroorotate.
  Evidence for the pathway: by sequence model

Sub-pathway: orotate from (S)-dihydroorotate (quinone route)
Step 1 of 1: Dihydroorotate dehydrogenase (quinone), gene pyrD (Sala_0680), UniProt Q1GVC1, EC 1.3.5.2
  (S)-dihydroorotate + a quinone = orotate + a quinol [RHEA:30187]
  Cofactors: FMN
  Location: Cell membrane; Peripheral membrane protein
  Evidence for the pathway: by sequence model

Sub-pathway: UMP from orotate
Step 1 of 2: Orotate phosphoribosyltransferase, gene pyrE (Sala_1406), UniProt Q1GTA2, EC 2.4.2.10
  orotidine 5'-phosphate + diphosphate = orotate + 5-phospho-alpha-D-ribose 1-diphosphate [RHEA:10380]
  Cofactors: Mg(2+)
  Function: Catalyzes the transfer of a ribosyl phosphate group from 5-phosphoribose 1-diphosphate to orotate, leading to the formation of orotidine monophosphate (OMP).
  Evidence for the pathway: by sequence model
Step 2 of 2: Orotidine 5'-phosphate decarboxylase, gene pyrF (Sala_1066), UniProt Q1GU89, EC 4.1.1.23
  orotidine 5'-phosphate + H(+) = UMP + CO2 [RHEA:11596]
  Evidence for the pathway: by sequence model
